Organism: Paracoccus denitrificans (strain Pd 1222)

Member: Acyl carrier protein, gene acpP (Pden_1768), UniProt A1B2X1
  Location: Cytoplasm
  Function: Carrier of the growing fatty acid chain in fatty acid biosynthesis.
  Evidence for the pathway: by sequence model
Member: Beta-ketoacyl-[acyl-carrier-protein] synthase III, gene fabH (Pden_1861), UniProt A1B364, EC 2.3.1.180
  malonyl-[ACP] + acetyl-CoA + H(+) = 3-oxobutanoyl-[ACP] + CO2 + CoA [RHEA:12080]
  Location: Cytoplasm
  Function: Catalyzes the condensation reaction of fatty acid synthesis by the addition to an acyl acceptor of two carbons from malonyl-ACP. Catalyzes the first condensation reaction which initiates fatty acid synthesis and may therefore play a role in governing the total rate of fatty acid production. Possesses both acetoacetyl-ACP synthase and acetyl transacylase activities. Its substrate specificity determines the biosynthesis of branched-chain and/or straight-chain of fatty acids.
  Evidence for the pathway: by sequence model

Pathway: fatty acid biosynthesis (lipid metabolism) in Paracoccus denitrificans (strain Pd 1222).
